# AT4G24630, DHHC-type zinc finger family protein (Arabidopsis thaliana)

Lipid-related gene in the LIPID MAPS Proteome Database (LMP011149). Gene ID 828565. UniProt Q9SB58.

Synonyms: F22K18.170; F22K18_170
Alternate names: DHHC-type zinc finger family protein
EC Number: 2.3.1.225
Catalytic Activity: Palmitoyl-CoA + [protein]-L-cysteine = [protein]-S-palmitoyl-L-cysteine + CoA.
Function: S-acyltransferase involved in protein lipid modification. {ECO:0000269 PubMed:22968831, ECO:0000269 Ref.6}.
Similarity: Belongs to the DHHC palmitoyltransferase family. {ECO:0000305}.
Similarity: Contains 1 DHHC-type zinc finger. {ECO:0000255 PROSITE-ProRule:PRU00067}.
Subcellular Location: Cell membrane {ECO:0000305}; Multi-pass membrane protein {ECO:0000305}.
Tissue Specificity: Expressed in flowers and pollen. {ECO:0000269 PubMed:22968831}.
GO function: protein-cysteine S-palmitoyltransferase activity (IEA); zinc ion binding (IEA)
GO component: integral component of membrane (IEA); plasma membrane (IDA)
Domains: Zinc finger, DHHC-type, palmitoyltransferase